Camk2b (MGI:MGI:88257)
GO-CAM causal activity model. Organism: Mus musculus.

Annotated activities:
- Camk2b has calcium/calmodulin-dependent protein kinase activity [PMID 9882483]
- Camk2b acts causally upstream of or within protein autophosphorylation [PMID 12660151]
- Camk2b acts causally upstream of or within neuromuscular process controlling balance [PMID 19503086]
- Camk2b acts causally upstream of or within regulation of synaptic transmission, cholinergic [PMID 19332541]
- Camk2b acts causally upstream of or within calcium ion transport [PMID 12660151]
- Camk2b acts causally upstream of or within peptidyl-serine phosphorylation [PMID 19332541]
- Camk2b acts causally upstream of or within G1/S transition of mitotic cell cycle [PMID 12660151]
- Camk2b acts causally upstream of or within response to cadmium ion [PMID 17367784]
- Camk2b acts causally upstream of or within positive regulation of apoptotic signaling pathway [PMID 17367784]
- Camk2b acts causally upstream of or within activation of meiosis involved in egg activation [PMID 9882483]
- Camk2b acts causally upstream of or within inhibitory G protein-coupled receptor phosphorylation (input Chrm3) [PMID 19332541]
- Camk2b acts causally upstream of or within regulation of long-term neuronal synaptic plasticity (occurs in cerebellum) [PMID 19503086]
- Camk2b acts causally upstream of or within long-term synaptic potentiation [GO_REF:0000008]
- Camk2b has protein serine/threonine kinase activity [PMID 12660151]
- Camk2b has protein serine/threonine kinase activity; input Chrm3 [PMID 19332541]
Other statements:
- Camk2b (located in cytosol (part of egg cell)) [PMID 9882483]
- Camk2b (located in postsynaptic density) [PMID 17114649]
- Camk2b (located in spindle midzone (part of egg cell)) [PMID 9882483]